PDE6G (phosphodiesterase 6G)
Bos taurus, PhosphoSitePlus regulatory sites

Protein type: EC 3.1.4.35; Nucleotide Metabolism - purine; Phosphodiesterase
UniProt: P04972

Modified sites with a known effect (2):
- T22 phosphorylation: RVMGGPVtPRKGPPK | domain PDE6_gamma | function: phosphorylation | note: mutation of this site attenuates basal PDE6G phosphorylation at T35 | PMID 19878658
- T35 phosphorylation: PKFKQRQtRQFKSKP | domain PDE6_gamma | function: phosphorylation | note: phosphorylation of T22 is attenuated in PDE6G T35A mutant | PMID 19878658
